Antimalarial potential of curcumin derivatives evaluated through experimental and computational approaches
Antimalarial potential of curcumin derivatives evaluated through experimental and computational approaches. Siti Nur Hidayah Jamil, et al. Sci Rep. 2026;16(NA). PMC12819389, F2

Signalling pathway involved in the mechanism of action of curcumin and its derivatives, which inhibit GSK-3β, leading to the regulation of pro- and anti-inflammatory cytokine levels

Text mining of the figure suggests these Homo sapiens genes: TLR1, TLR2, TLR3, TLR4, TLR5, TLR6, TLR7, TLR8, TLR9, TLR10, PIK3CA, PIK3CB, PIK3CD, PIK3CG, PIK3R3, PIK3R4, PIK3R5, PIK3R6, PIK3R1, PIK3R2, AKT1, AKT2, AKT3, GSK3A, GSK3B, NFKB1, IL10, IL4, TNF, IL18
